A lipid-related gene of Rattus norvegicus (LIPID MAPS Proteome Database).

EC Number: 2.3.1.48
Summary: transactivates tyrosine hydroxylase transcription; may be involved in regulation of catecholamine synthesis during neural development [RGD, Feb 2006]
KEGG pathways: Adrenergic signaling in cardiomyocytes; Alcoholism; Amphetamine addiction; Cocaine addiction; Dopaminergic synapse; Epstein-Barr virus infection; Estrogen signaling pathway; HTLV-I infection; Hepatitis B; Influenza A; Insulin secretion; MAPK signaling pathway; PI3K-Akt signaling pathway; TNF signaling pathway; Thyroid hormone synthesis; Viral carcinogenesis; cGMP-PKG signaling pathway
Reactome pathways: Activated TLR4 signalling; Activation of the AP-1 family of transcription factors; Chromatin modifying enzymes; Chromatin organization; HATs acetylate histones; Immune System; Innate Immune System; MAP kinase activation in TLR cascade; MAPK targets/ Nuclear events mediated by MAP kinases; MyD88 cascade initiated on plasma membrane; MyD88 dependent cascade initiated on endosome; MyD88-independent cascade; MyD88:Mal cascade initiated on plasma membrane; TRAF6 mediated induction of NFkB and MAP kinases upon TLR7/8 or 9 activation; TRIF-mediated TLR3/TLR4 signaling; Toll Like Receptor 10 (TLR10) Cascade; Toll Like Receptor 2 (TLR2) Cascade; Toll Like Receptor 3 (TLR3) Cascade; Toll Like Receptor 4 (TLR4) Cascade; Toll Like Receptor 5 (TLR5) Cascade; Toll Like Receptor 7/8 (TLR7/8) Cascade; Toll Like Receptor 9 (TLR9) Cascade; Toll Like Receptor TLR1:TLR2 Cascade; Toll Like Receptor TLR6:TLR2 Cascade; Toll-Like Receptors Cascades
GO function: RNA polymerase II core promoter proximal region sequence-specific DNA binding transcription factor activity involved in positive regulation of transcription (IEA); RNA polymerase II distal enhancer sequence-specific DNA binding (IEA); cAMP response element binding (IDA); cAMP response element binding protein binding (IEA); chromatin binding (IEA); histone acetyltransferase activity (ISS); metal ion binding (IEA); protein heterodimerization activity (IPI); sequence-specific DNA binding (IDA)
GO process: adipose tissue development (IEA); cellular response to DNA damage stimulus (ISS); fat cell differentiation (IEA); histone acetylation (ISS); intra-S DNA damage checkpoint (ISS); outflow tract morphogenesis (IEA); positive regulation of mitochondrial membrane permeability involved in apoptotic process (ISS); positive regulation of sequence-specific DNA binding transcription factor activity (ISS); positive regulation of transforming growth factor beta2 production (IEA); regulation of transcription, DNA-templated (ISS); response to osmotic stress (ISS)
GO component: cytoplasm (ISS); mitochondrial outer membrane (ISS); nucleus (IDA); site of double-strand break (ISS)
Domains: Basic-leucine zipper domain; TF_cAMP-dep; Zinc finger C2H2-type/integrase DNA-binding domain; Zinc finger, C2H2; Zinc finger, C2H2-like

The entry described above is Atf2, activating transcription factor 2 (Rattus norvegicus).